Text mining of the figure suggests these Homo sapiens genes: FGFR2, PPARG, GSK3B, GSTM1, RXRB, GSTP1, ESR1, ESR2, ERBB4, PIK3CG, PPARA, NQO1, EIF4E, CTNNA1, NOS3, CASP3, FOS, CREBBP, RARB, AKT1, CDC42, IGF1, NGF, KDR, CHRM2, MMP9, SOD2, KIT, IL2, CDK4, BCL2L1, INS, IL3, LEPR, TNXB, ACE, CDK6, CHRM1, HSPA1B, BDNF, HSPA1A, HLA-DRB1, HLA-DQB1, GSTT1, NOTCH4

Caption: Drug–pathway–target–disease network diagrams.(A) Network illustrating the effects of xanomeline on schizophrenia. (B) Network illustrating the effects of clozapine on schizophrenia. In both (A) and (B), orange inverted triangles indicate drugs and diseases, green diamonds represent the top ten pathways, blue circles denote targets, and red triangles highlight core targets and key pathways
Paper: Shared and unique therapeutic targets of KarXT and clozapine for schizophrenia treatment revealed by network pharmacology and molecular docking analyses: Implications for differential clinical responses. Chuanjun Zhuo, et al. Neurotherapeutics. 2025 Oct;22(6). PMC12664458, F5
Pathway figure: Drug–pathway–target–disease network diagrams
